ush1c (ZFIN:ZDB-GENE-060312-41)
Organism: Danio rerio
Type: Gene Ontology causal activity model

Annotated activities:
- ush1c acts causally upstream of or within retinal cone cell development [mutant phenotype: PMID 21757509]
- ush1c acts causally upstream of or within synapse organization [mutant phenotype: PMID 21757509]
- ush1c acts causally upstream of or within startle response [mutant phenotype: PMID 21757509]
- ush1c acts causally upstream of or within inner ear receptor cell stereocilium organization [mutant phenotype: PMID 24626987]
- ush1c acts causally upstream of or within auditory receptor cell morphogenesis [mutant phenotype: PMID 30380418]